15 reactions in ModelSEED biochemistry, ordered through shared intermediates.

1. rxn00171 | acetaldehyde:NAD+ oxidoreductase (CoA-acetylating) | NAD + CoA + Acetaldehyde <=> NADH + Acetyl-CoA + H+ | EC 1.2.1.10; dG'0 -4.9 +/- 0.6 kcal/mol (openTECR)
2. rxn00540 | 4-hydroxy-2-oxopentanoate pyruvate-lyase (acetaldehyde-forming) | Pyruvate + Acetaldehyde <=> 4-Hydroxy-2-oxovalerate | EC 4.1.3.39; dG'0 -2.4 +/- 0.5 kcal/mol (eQuilibrator)
3. rxn46208 | unnamed reaction | 4-Hydroxy-2-oxovalerate <=> H2O + (2Z)-2-hydroxypenta-2,4-dienoate | dG'0 5.1 +/- 0.5 kcal/mol (eQuilibrator)
4. rxn03897 | R05621 | NADH + O2 + H+ + Benzoate => NAD + cis-1,2-dihydroxybenzoate | EC 1.14.12.10
5. rxn00584 | (1R,6S)-1,6-dihydroxycyclohexa-2,4-diene-1-carboxylate:NAD+ oxidoreductase (decarboxylating) | NAD + cis-1,2-dihydroxybenzoate => NADH + CO2 + Catechol | EC 1.3.1.25
6. rxn00587 | Catechol:oxygen 2,3-oxidoreductase (decyclizing) | O2 + Catechol => H+ + 2-Hydroxymuconic semialdehyde | EC 1.13.11.2
7. rxn01993 | 2-Hydroxymuconate semialdehyde:NAD+ 6-oxidoreductase | H2O + NAD + 2-Hydroxymuconic semialdehyde => NADH + 2 H+ + 2-Hydroxymuconate | EC 1.2.1.32, 1.2.1.85; dG'0 -8.9 +/- 0.4 kcal/mol (eQuilibrator)
8. rxn24985 | 4-oxalocrotonate tautomerase | (2Z)-5-oxohex-2-enedioate <=> 2-Hydroxymuconate | EC 5.3.2.-; dG'0 3.9 +/- 0.2 kcal/mol (eQuilibrator)
9. rxn18926 | 4-oxalocrotonate carboxy-lyase | H+ + (2Z)-5-oxohex-2-enedioate => CO2 + 2-keto-4-pentenoate | EC 4.1.1.77
10. rxn17400 | 2-keto-4-pentenoate (vinylpyruvate)hydratase | H2O + 2-keto-4-pentenoate <=> 4-Hydroxy-2-oxovalerate | EC 4.2.1.80; dG'0 -0.6 +/- 0.4 kcal/mol (eQuilibrator)
11. rxn18913 | HOD hydrolase | H2O + 2-Hydroxymuconic semialdehyde => Formate + H+ + 2-keto-4-pentenoate | EC 3.7.1.9; dG'0 -14.0 +/- 0.5 kcal/mol (eQuilibrator)
12. rxn23401 | RXN-13120.c | (2Z,4E)-2-hydroxyhexa-2,4-dienedioate <=> (3E)-2-oxohex-3-enedioate | dG'0 -3.9 +/- 0.2 kcal/mol (eQuilibrator)
13. rxn48231 | unnamed reaction | H+ + (3E)-2-oxohex-3-enedioate => CO2 + (2Z)-2-hydroxypenta-2,4-dienoate
14. rxn40789 | unnamed reaction | H2O + NAD + 2-Hydroxymuconic semialdehyde => NADH + 2 H+ + (2Z,4E)-2-hydroxyhexa-2,4-dienedioate | EC 1.2.1.85; dG'0 -8.9 +/- 0.4 kcal/mol (eQuilibrator)
15. rxn41021 | unnamed reaction | H2O + 2-Hydroxymuconic semialdehyde => Formate + H+ + (2Z)-2-hydroxypenta-2,4-dienoate | EC 3.7.1.9; dG'0 -9.5 +/- 0.5 kcal/mol (eQuilibrator)

The MetaCyc pathway above is meta cleavage pathway of aromatic compounds.
Classes: Benzoate Degradation; Toluene Degradation; Aromatic Compound Degradation; Degradation/Utilization/Assimilation
Contained in: toluene degradation IV (aerobic) (via catechol); superpathway of aerobic toluene degradation; superpathway of aromatic compound degradation via 2-hydroxypentadienoate
Contains: 2-hydroxypenta-2,4-dienoate degradation; benzoate degradation I (aerobic); catechol degradation I (meta-cleavage pathway); catechol degradation II (meta-cleavage pathway); catechol degradation to 2-hydroxypentadienoate I; catechol degradation to 2-hydroxypentadienoate II